Pathway figure: Plausible Pathway for the Functionalization–Oxycyclization Sequence
Paper: Straightforward Synthesis of Bis[(trifluoromethyl)sulfonyl]ethylated Isocoumarins from 2-Ethynylbenzoates. A. Sonia Petcu, et al. J Org Chem. 2023 Jun 2;88(11):7373-7380. PMC10242750, S5
